57 reactions in ModelSEED biochemistry, ordered through shared intermediates.

1. squalene synthase (rxn04147): NADPH + H+ + 2 Farnesyldiphosphate => NADP + 2 PPi + Supraene. EC 2.5.1.21
2. squalene,NADPH:oxygen oxidoreductase (2,3-epoxidizing) (rxn02063): NADPH + O2 + H+ + Supraene => H2O + NADP + Squalene 2,3-oxide. EC 1.14.13.132, 1.14.99.7
3. (S)-2,3-Epoxysqualene mutase (cyclizing, cycloartenol-forming) (rxn02291): Squalene 2,3-oxide <=> Cycloartenol. EC 5.4.99.8
4. R07481 (rxn07312): S-Adenosyl-homocysteine + H+ + 24-Methylenecycloartanol => S-Adenosyl-L-methionine + Cycloartenol. EC 2.1.1.41
5. squalene synthase (rxn23431): H+ + 2 Farnesyldiphosphate + NADH-P-OR-NOP <=> 2 PPi + Supraene + NAD-P-OR-NOP. EC 2.5.1.21
6. unnamed reaction (rxn48558): O2 + Supraene + Reduced flavin <=> H2O + Flavin. EC 1.14.14.17
7. RXN-4242.c (rxn23910): NADPH + H+ + crinosterol => NADP + Campesterol. EC 1.3.1.-; dG'0 -15.5 +/- 0.4 kcal/mol (eQuilibrator)
8. squalene synthase (rxn37182): NADH + H+ + 2 Farnesyldiphosphate => NAD + 2 PPi + Supraene. EC 2.5.1.21
9. Cycloeucalenol lyase (cyclopropane-decyclizing) (rxn02677): Cycloeucalenol <=> Obtusifoliol. EC 5.5.1.9
10. unnamed reaction (rxn45749): O2 + Obtusifoliol + Reduced flavin <=> H2O + H+ + Flavin + 30-hydroxyobtusifoliol
11. unnamed reaction (rxn48011): O2 + Reduced flavin + 30-hydroxyobtusifoliol <=> 2 H2O + H+ + Flavin + 30-oxoobtusifoliol
12. unnamed reaction (rxn43249): O2 + Reduced flavin + 30-oxoobtusifoliol <=> H2O + Formate + 2 H+ + delta8,14 -Sterol + Flavin
13. R07483 (rxn07314): NADPH + H+ + delta8,14 -Sterol <=> NADP + 4alpha-Methylfecosterol. EC 1.3.1.70
14. R07484 (rxn07315): 4alpha-Methylfecosterol <=> 24-Methylene lophenol. EC 5.3.3.5
15. S-adenosyl-L-methionine:24-methylenelophenol C-methyltransferase (rxn04028): S-Adenosyl-L-methionine + 24-Methylene lophenol <=> S-Adenosyl-homocysteine + H+ + 24-Ethylidene lophenol. EC 2.1.1.143
16. RXN-11935.c (rxn22246): NADH + O2 + H+ + 24-Ethylidene lophenol + FERRICYTOCHROME-B5 <=> H2O + NAD + 4alpha-hydroxymethyl-stigmasta-7,24(241)-dien-3beta-ol + FERROCYTOCHROME-B5. EC 1.14.13.-
17. RXN-11936.c (rxn22247): NADH + O2 + H+ + 4alpha-hydroxymethyl-stigmasta-7,24(241)-dien-3beta-ol + FERRICYTOCHROME-B5 <=> 2 H2O + NAD + 4alpha-formyl-stigmasta-7,24(241)-dien-3beta-ol + FERROCYTOCHROME-B5. EC 1.14.13.-
18. RXN-11937.c (rxn22248): NADH + O2 + 4alpha-formyl-stigmasta-7,24(241)-dien-3beta-ol + FERRICYTOCHROME-B5 <=> H2O + NAD + 4alpha-carboxy-stigmasta-7,24(241)-dien-3beta-ol + FERROCYTOCHROME-B5. EC 1.14.13.-
19. RXN-11938.c (rxn22249): NAD + 4alpha-carboxy-stigmasta-7,24(241)-dien-3beta-ol <=> NADH + CO2 + 5alpha-stigmasta-7,Z-24(28)-dien-3-one. EC 1.1.1.-
20. RXN-11939.c (rxn22250): NADPH + H+ + 5alpha-stigmasta-7,Z-24(28)-dien-3-one <=> NADP + avenasterol. EC 1.1.1.-; dG'0 -2.2 +/- 0.4 kcal/mol (eQuilibrator)
21. RXN-4209.c (rxn23901): avenasterol => 2 H+ + 5-Dehydroavenasterol. EC 1.3.3.-
22. RXN-4210.c (rxn23902): 2 NADPH + 5-Dehydroavenasterol => 2 NADP + delta5-Avenasterol. EC 1.3.1.21
23. RXN-4221.c (rxn23904): delta5-Avenasterol <=> delta24-25-sitosterol. dG'0 -0.8 +/- 0.3 kcal/mol (eQuilibrator)
24. RXN-4224.c (rxn23908): NADPH + H+ + delta24-25-sitosterol => NADP + Sitosterol. dG'0 -13.9 +/- 0.7 kcal/mol (eQuilibrator)
25. RXN-4243.c (rxn23911): NADPH + O2 + H+ + Sitosterol => 2 H2O + NADP + Stigmasterol. EC 1.3.1.-
26. RXN3O-218.c (rxn12918): NADPH + O2 + H+ + Episterol => 2 H2O + NADP + 5,7,24(28)-Ergostatrienol
27. RXN-11925.c (rxn22236): NADH + O2 + H+ + 4alpha-hydroxymethyl,4beta,14alpha-dimethyl-9beta,19-cyclo-5alpha-ergost-24(241)-en-3beta-ol + FERRICYTOCHROME-B5 <=> 2 H2O + NAD + 4alpha-formyl,4beta,14alpha-dimethyl-9beta,19-cyclo-5alpha-ergost-24(241)-en-3beta-ol + FERROCYTOCHROME-B5. EC 1.14.13.-
28. RXN-11927.c (rxn22238): NADH + O2 + 4alpha-formyl,4beta,14alpha-dimethyl-9beta,19-cyclo-5alpha-ergost-24(241)-en-3beta-ol + FERRICYTOCHROME-B5 <=> H2O + NAD + 4alpha-carboxy-4beta,14alpha-dimethyl-9beta,19-cyclo-5alpha-ergost-24(241)-en-3beta-ol + FERROCYTOCHROME-B5. EC 1.14.13.-
29. RXN-11928.c (rxn22239): NAD + 4alpha-carboxy-4beta,14alpha-dimethyl-9beta,19-cyclo-5alpha-ergost-24(241)-en-3beta-ol <=> NADH + CO2 + 3H,19H-cyclopropa[9,10]cyclopenta[a]phenanthrene. EC 1.1.1.-
30. RXN-11929.c (rxn22240): NADPH + H+ + 3H,19H-cyclopropa[9,10]cyclopenta[a]phenanthrene <=> NADP + Cycloeucalenol. EC 1.1.1.-
31. RXN-11926.c (rxn22237): NADH + O2 + H+ + 24-Methylenecycloartanol + FERRICYTOCHROME-B5 <=> H2O + NAD + 4alpha-hydroxymethyl,4beta,14alpha-dimethyl-9beta,19-cyclo-5alpha-ergost-24(241)-en-3beta-ol + FERROCYTOCHROME-B5. EC 1.14.13.-
32. unnamed reaction (rxn41175): O2 + H+ + 4alpha-formyl-stigmasta-7,24(241)-dien-3beta-ol + 2 FERROCYTOCHROME-B5 <=> H2O + 4alpha-carboxy-stigmasta-7,24(241)-dien-3beta-ol + 2 FERRICYTOCHROME-B5
33. RXN-11930.c (rxn22241): NADH + O2 + H+ + 24-Methylene lophenol + FERRICYTOCHROME-B5 <=> H2O + NAD + 4alpha-hydroxymethyl-ergosta-7,24(241)-dien-3beta-ol + FERROCYTOCHROME-B5. EC 1.14.13.-
34. RXN-11931.c (rxn22242): NADH + O2 + H+ + 4alpha-hydroxymethyl-ergosta-7,24(241)-dien-3beta-ol + FERRICYTOCHROME-B5 <=> 2 H2O + NAD + 4alpha-formyl-ergosta-7,24(241)-dien-3beta-ol + FERROCYTOCHROME-B5. EC 1.14.13.-
35. RXN-11932.c (rxn22243): NADH + O2 + 4alpha-formyl-ergosta-7,24(241)-dien-3beta-ol + FERRICYTOCHROME-B5 <=> H2O + NAD + 4alpha-carboxy-ergosta-7,24(241)-dien-3beta-ol + FERROCYTOCHROME-B5. EC 1.14.13.-
36. RXN-11933.c (rxn22244): NAD + 4alpha-carboxy-ergosta-7,24(241)-dien-3beta-ol <=> NADH + CO2 + episterone. EC 1.1.1.-
37. RXN-11934.c (rxn22245): NADPH + H+ + episterone <=> NADP + Episterol. EC 1.1.1.-; dG'0 -2.2 +/- 0.4 kcal/mol (eQuilibrator)
38. unnamed reaction (rxn44536): O2 + 2 H+ + Episterol + 2 FERROCYTOCHROME-B5 <=> 2 H2O + 5-Dehydroepisterol + 2 FERRICYTOCHROME-B5
39. RXN-707.c (rxn24240): 2 NADPH + 5-Dehydroepisterol => 2 NADP + 24-Methylenecholesterol. EC 1.3.1.21
40. RXN-4222.c (rxn23906): 24-Methylenecholesterol <=> 24-methyldesmosterol. dG'0 -1.5 +/- 0.6 kcal/mol (eQuilibrator)
41. RXN-708.c (rxn24242): NADPH + H+ + 24-methyldesmosterol => NADP + Campesterol. EC 1.3.-.-; dG'0 -13.9 +/- 0.7 kcal/mol (eQuilibrator)
42. RXN-8352.c (rxn24845): NADPH + O2 + H+ + (24S)-methylcholest-5-en-3beta-ol => 2 H2O + NADP + Brassicasterol. EC 1.3.1.-
43. RXN-8353.c (rxn24846): 2 H+ + 24-methyldesmosterol <=> (24S)-methylcholest-5-en-3beta-ol. EC 1.3.-.-
44. unnamed reaction (rxn42692): O2 + Reduced flavin + (24S)-methylcholest-5-en-3beta-ol <=> 2 H2O + H+ + Brassicasterol + Flavin. EC 1.14.19.41
45. unnamed reaction (rxn42717): O2 + 2 H+ + 24-Methylene lophenol + 2 FERROCYTOCHROME-B5 <=> H2O + 4alpha-hydroxymethyl-ergosta-7,24(241)-dien-3beta-ol + 2 FERRICYTOCHROME-B5
46. unnamed reaction (rxn46397): O2 + 2 H+ + 4alpha-hydroxymethyl-ergosta-7,24(241)-dien-3beta-ol + 2 FERROCYTOCHROME-B5 <=> 2 H2O + 4alpha-formyl-ergosta-7,24(241)-dien-3beta-ol + 2 FERRICYTOCHROME-B5
47. unnamed reaction (rxn47124): O2 + H+ + 4alpha-formyl-ergosta-7,24(241)-dien-3beta-ol + 2 FERROCYTOCHROME-B5 <=> H2O + 4alpha-carboxy-ergosta-7,24(241)-dien-3beta-ol + 2 FERRICYTOCHROME-B5
48. unnamed reaction (rxn43134): O2 + 2 H+ + 24-Methylenecycloartanol + 2 FERROCYTOCHROME-B5 <=> H2O + 4alpha-hydroxymethyl,4beta,14alpha-dimethyl-9beta,19-cyclo-5alpha-ergost-24(241)-en-3beta-ol + 2 FERRICYTOCHROME-B5
49. unnamed reaction (rxn44274): O2 + 2 H+ + 4alpha-hydroxymethyl,4beta,14alpha-dimethyl-9beta,19-cyclo-5alpha-ergost-24(241)-en-3beta-ol + 2 FERROCYTOCHROME-B5 <=> 2 H2O + 4alpha-formyl,4beta,14alpha-dimethyl-9beta,19-cyclo-5alpha-ergost-24(241)-en-3beta-ol + 2 FERRICYTOCHROME-B5
50. unnamed reaction (rxn44857): O2 + H+ + 4alpha-formyl,4beta,14alpha-dimethyl-9beta,19-cyclo-5alpha-ergost-24(241)-en-3beta-ol + 2 FERROCYTOCHROME-B5 <=> H2O + 4alpha-carboxy-4beta,14alpha-dimethyl-9beta,19-cyclo-5alpha-ergost-24(241)-en-3beta-ol + 2 FERRICYTOCHROME-B5
51. unnamed reaction (rxn43532): NADP + delta5-Avenasterol <=> NADPH + H+ + 5-Dehydroavenasterol. EC 1.3.1.21
52. unnamed reaction (rxn44772): O2 + 2 H+ + 24-Ethylidene lophenol + 2 FERROCYTOCHROME-B5 <=> H2O + 4alpha-hydroxymethyl-stigmasta-7,24(241)-dien-3beta-ol + 2 FERRICYTOCHROME-B5
53. unnamed reaction (rxn47499): O2 + 2 H+ + 4alpha-hydroxymethyl-stigmasta-7,24(241)-dien-3beta-ol + 2 FERROCYTOCHROME-B5 <=> 2 H2O + 4alpha-formyl-stigmasta-7,24(241)-dien-3beta-ol + 2 FERRICYTOCHROME-B5
54. unnamed reaction (rxn44907): 24-methyldesmosterol + Donor-H2 <=> Acceptor + (24S)-methylcholest-5-en-3beta-ol
55. unnamed reaction (rxn48047): O2 + Sitosterol + Reduced flavin <=> 2 H2O + H+ + Stigmasterol + Flavin
56. unnamed reaction (rxn48122): NADP + 24-Methylenecholesterol <=> NADPH + H+ + 5-Dehydroepisterol
57. unnamed reaction (rxn48457): O2 + 2 H+ + avenasterol + 2 FERROCYTOCHROME-B5 <=> 2 H2O + 5-Dehydroavenasterol + 2 FERRICYTOCHROME-B5

The MetaCyc pathway above is plant sterol biosynthesis.
Classes: Triterpenoid Biosynthesis; Sterol Biosynthesis; Terpenoid Biosynthesis; Fatty Acid and Lipid Biosynthesis; Secondary Metabolite Biosynthesis
Contains: epoxysqualene biosynthesis